KLHDC5: innate immunity interactions
Curated in InnateDB. Organism: Homo sapiens.

CUL3 physically associates with KLHDC5 (physical association). anti tag coimmunoprecipitation, epithelial cell, embryonic kidney cell line, PMID 21145461